Thiamine Metabolism (SMP0000076, PW000036)

Organism: Homo sapiens
Category: Metabolite Pathway / Metabolic

Description
Thiamine, (Vitamin B1), is a compound found in many different foods such as beans, seafood, meats and yogurt. It is usually maintained by the consumption of whole grains. It is an essential part of energy metabolism. This means that thiamine helps convert carbohydrates into energy. Eating carbohydrates increases the need for this vitamin, as your body can only store about 30mg at a time due to the vitamins short half-life. Thiamine was first synthesized in 1936, which was very helpful in researching its properties in relation to beriberi, a vitamin b1 deficiency. This deficiency has been observed mainly in countries where rice is the staple food. Thiamine metabolism begins in the extracellular space, being transported by a thiamine transporter into the cell. Once in the intracellular space, thiamine is converted into thiamine pyrophosphate through the enzyme thiamin pyrophosphate kinase 1. Thiamine pyrophosphate is then converted into thiamine triphosphate, again using the enzyme thiamin pyrophosphatekinase 1. After this, thiamine triphosphate uses thiamine-triphosphatase to revert to thiamine pyrophosphate, which undergoes a reaction using cancer-related nuceloside-triphosphatase to become thiamine monophosphate. This phosphorylated form is a metabolically active form of thiamine, as are the two other compounds, derivatives of thiamine, mentioned previously. The enzymes used in this pathway both stem from the upper small intestine. Thiamine is passed mainly through urine. It is a water-soluble vitamin, which means it dissolves in water and is carried to different parts of the body but is not stored in the body.

Proteins
Cancer-related nucleoside-triphosphatase (NTPCR, Q9BSD7); Thiamine transporter 1 (SLC19A2, O60779); Thiamin pyrophosphokinase 1 (TPK1, Q9H3S4); Thiamine-triphosphatase (THTPA, Q9BU02)

Metabolites
Adenosine diphosphate; Adenosine monophosphate; Adenosine triphosphate; Phosphate; Thiamine; Thiamine monophosphate; Thiamine pyrophosphate; Thiamine triphosphate; Water

Steps
1. Transport: Thiamine [Extracellular Space] => Thiamine [Cytoplasm]; transporter: Thiamine transporter 1 (SLC19A2)
2. Adenosine triphosphate + Thiamine => Adenosine monophosphate + Thiamine pyrophosphate; enzyme: Thiamin pyrophosphokinase (TPK1); EC 2.7.6.2; in Cytoplasm
3. Thiamine pyrophosphate + Adenosine triphosphate => Thiamine triphosphate + Adenosine diphosphate; enzyme: Thiamin pyrophosphokinase (TPK1); EC 2.7.6.2; in Cytoplasm
4. Water + Thiamine triphosphate => Thiamine pyrophosphate + Phosphate; enzyme: Thiamine-triphosphatase (THTPA); EC 3.6.1.28; in Cytoplasm
5. Water + Thiamine pyrophosphate <=> Thiamine monophosphate + Phosphate; enzyme: Cancer-related nucleoside-triphosphatase (NTPCR); EC 3.6.1.15; in Cytoplasm

References
PMID 24460461, PMID 11342111, PMID 11342117, PMID 15664409, PMID 10391221, PMID 10874303, PMID 10542220, PMID 15489334, PMID 19413330, PMID 19608861, PMID 11827967